Zastaprazan (INN)
KEGG drug D13240

Properties
- Formula: C22H26N4O
- Exact mass: 362.2107
- Mol weight: 362.47

Efficacy
- Anti-ulcerative, Proton pump inhibitor

Targets
- ATP4

Pathways of the targets
- Collecting duct acid secretion (hsa04966)
- Gastric acid secretion (hsa04971)

Class
- Gastrointestinal agent
- DG01975  Agents for peptic ulcer
- DG01646  Proton pump inhibitor (PPI)

Classification
- Anatomical Therapeutic Chemical (ATC) classification > A ALIMENTARY TRACT AND METABOLISM > A02 DRUGS FOR ACID RELATED DISORDERS > A02B DRUGS FOR PEPTIC ULCER AND GASTRO-OESOPHAGEAL REFLUX DISEASE (GORD) > A02BC Proton pump inhibitors > A02BC12 Zastaprazan
- Drug groups > Gastrointestinal agent > DG01975  Agents for peptic ulcer > DG01646  Proton pump inhibitor (PPI)
- Target-based classification of drugs > Enzymes > Hydrolases (EC3) > ATPase > ATP4

Comment
- ATC code: A02BC12

Cross-references
- CAS: 2133852-18-1
- PubChem: 523033191
